RHEA:54656: linalool isomerase

Enzyme classification: EC 5.4.4.8, linalool isomerase
Equation: linalool = (2E)-geraniol
Participants:
- linalool: CHEBI:17580; formula C10H18O, charge 0; SMILES C=CC(C)(O)CCC=C(C)C
- (2E)-geraniol [geraniol]: CHEBI:17447; formula C10H18O, charge 0; SMILES CC(C)=CCC/C(C)=C/CO
Reaction SMILES (left to right): C=CC(C)(O)CCC=C(C)C>>CC(C)=CCC/C(C)=C/CO
Status: approved, chemically balanced.
Cross-references: KEGG R11866; MetaCyc RXN-18768
General form of 1 reaction(s):
- (2E)-geraniol = (S)-linalool (RHEA:30715)

Enzymes curated in Swiss-Prot (1 proteins, 1 organisms):
- Thauera linaloolentis (strain DSM 12138 / JCM 21573 / CCUG 41526 / CIP 105981 / IAM 15112 / NBRC 102519 / 47Lol): lis, Linalool isomerase (N6Z5E2; physiological direction left-to-right; experimental; PMID:26979141)

Literature: PMID:26979141
